methoxylated aromatic compound degradation II

Organisms with evidence: Pyrococcus furiosus, Methanothermobacter thermautotrophicus, Methylorubrum extorquens AM1, Methanosarcina barkeri
Source: MetaCyc
The source copy stores no step order; order and directions below are inferred from shared metabolites.

Identifier: PWY-8305
Synonyms: archaeal methoxydotrophic metabolism
Pathway class: Aromatic Compound Degradation
Expected taxonomic range: Archaea

Steps:
1. coenzyme A + acetate + ATP <=> phosphate + acetyl-CoA + ADP (EC 6.2.1.13; ACETATE--COA-LIGASE-ADP-FORMING-RXN)
   enzyme: acetate-CoA ligase (ADP-forming) [Pyrococcus furiosus], encoded by acdA (PF1540) + acdB (PF1787)
2. tetrahydromethanopterin + acetyl-CoA + H2O + 2 oxidized ferredoxin [iron-sulfur] cluster <=> N5-methyltetrahydromethanopterin + CO2 + coenzyme A + 2 reduced ferredoxin [iron-sulfur] cluster + 2 H+ (EC 2.3.3.M4; RXN-22566)
   enzyme: CO dehydrogenase/acetyl-CoA synthase complex, gene not recorded
   follows step 6
3. N5-methyltetrahydromethanopterin + an oxidized factor 420 <=> 5,10-methylene-tetrahydromethanopterin + a reduced factor 420 (EC 1.5.98.2; METHELENE-THMPT-OXI-RXN)
   enzyme: F420-dependent methylene-H4MPT reductase [Methanothermobacter thermautotrophicus], encoded by mer (MTH_1752)
   follows step 7
4. 5,10-methylene-tetrahydromethanopterin + an oxidized factor 420 + H+ <=> 5,10-methenyltetrahydromethanopterin + a reduced factor 420 (EC 1.5.98.1; 1.5.99.9-RXN)
   enzyme: F420-dependent methylene-H4MPT dehydrogenase, gene not recorded (protein Mtd)
   enzyme: F420-dependent methylene-H4SPT dehydrogenase, gene not recorded (protein Mtd); cofactors: oxidized factor 420-2; inhibited by cibacron blue 3GA (competitive)
   enzyme: F420-dependent methylene-H4MPT dehydrogenase [Methanothermobacter thermautotrophicus], encoded by mtd
5. 5,10-methenyltetrahydromethanopterin + H2O <=> H+ + 5-formyl-tetrahydromethanopterin (EC 3.5.4.27; 3.5.4.27-RXN)
   enzyme: methenyltetrahydropterin cyclohydrolase [Methylobacterium extorquens], encoded by mch (MexAM1_META1p1763); activated by Na+
   enzyme: methenyl-H4SPT cyclohydrolase, gene not recorded (protein Mch)
   enzyme: methenyl-H4MPT cyclohydrolase, gene not recorded (protein Mch); activated by Mg2+; inhibited by 10-formyl-tetrahydromethanopterin, Mn2+
   enzyme: methenyl-H4MPT cyclohydrolase [Methanothermobacter thermautotrophicus], encoded by mch; located in cytosol
6. 5-formyl-tetrahydromethanopterin + a methanofuran <=> tetrahydromethanopterin + a formylmethanofuran + H+ (EC 2.3.1.101; 2.3.1.101-RXN)
   enzyme: formylmethanofuran:H4SPT formyltransferase, gene not recorded
   enzyme: formylmethanofuran:H4MPT formyltransferase, gene not recorded (protein Ftr)
   enzyme: formylmethanofuran:H4MPT formyltransferase [Methanothermobacter thermautotrophicus], encoded by ftr
7. a [methyl-Co(III) methoxylated-aromatic-compound-specific corrinoid protein] + tetrahydromethanopterin => a [Co(I) methoxylated-aromatic-compound-specific corrinoid protein] + N5-methyltetrahydromethanopterin + H+ (EC 2.1.1.384; RXN-22560)
   enzyme: tetrahydromethanopterin 5-methyltransferase, gene not recorded
   follows step 8
8. a methoxylated aromatic compound + a [Co(I) methoxylated-aromatic-compound-specific corrinoid protein] + H+ => a phenol + a [methyl-Co(III) methoxylated-aromatic-compound-specific corrinoid protein] (EC 2.1.1.382; RXN-22559)
   enzyme: methoxylated aromatic compound-corrinoid protein Co-methyltransferase, gene not recorded
9. 2 reduced ferredoxin [iron-sulfur] cluster + a methanofuran + CO2 + H+ <=> 2 oxidized ferredoxin [iron-sulfur] cluster + a formylmethanofuran + H2O (EC 1.2.7.12; FORMYLMETHANOFURAN-DEHYDROGENASE-RXN)
   enzyme: formylmethanofuran dehydrogenase, gene not recorded (protein FwdA protein + FwdB protein + FwdC protein + FwdD protein); cofactors: bis(guanylyl tungstenpterin) cofactor
   enzyme: formylmethanofuran dehydrogenase [Methanothermobacter thermautotrophicus], encoded by fmdC (MTH_918); cofactors: bis(guanylyl molybdopterin) cofactor; inhibited by hydrogen cyanide
   enzyme: formylmethanofuran dehydrogenase, gene not recorded (protein FmdA + FmdB + FmdC + FmdD + FmdE + FmdF); cofactors: bis(guanylyl molybdopterin) cofactor, a [4Fe-4S] iron-sulfur cluster; inhibited by hydrogen cyanide
   enzyme: formylmethanofuran dehydrogenase [Methanosarcina barkeri], encoded by fmdF, fmdE, fmdD, fmdC, fmdB, fmdA
   enzyme: formylmethanofuran dehydrogenase [Methanothermobacter thermautotrophicus], encoded by fmdB, fwdD, fwdC, fwdB, fwdA

Genes (16): acdA, acdB, mer, mtd, mch, ftr, fmdC, fmdF, fmdE, fmdD, fmdB, fmdA, fwdD, fwdC, fwdB, fwdA
